MNXR107064: pyridoxamine-5'-phosphate:2-oxoglutarate aminotransferase (D-glutamate-forming)

Reaction: 2-oxoglutarate (MNXM1368744) + pyridoxamine 5'-phosphate (MNXM366) = pyridoxal 5'-phosphate (MNXM161) + D-glutamate (MNXM331)
Mass and charge balanced.
Compounds:
- 2-oxoglutarate (MNXM1368744; chebi:16810), C5H4O5, charge -2, SMILES O=C([O-])CCC(=O)C(=O)[O-]
- pyridoxamine 5'-phosphate (MNXM366; chebi:58451), C8H12N2O5P, charge -1, SMILES CC1=C(O)C(C[NH3+])=C(COP(=O)([O-])[O-])C=N1
- pyridoxal 5'-phosphate (MNXM161; chebi:597326), C8H8NO6P, charge -2, SMILES CC1=C(O)C(C=O)=C(COP(=O)([O-])[O-])C=N1
- D-glutamate (MNXM331; chebi:29986), C5H8NO4, charge -1, SMILES [NH3+][C@H](CCC(=O)[O-])C(=O)[O-]
EC numbers: 2.6.1.54 (pyridoxamine-phosphate transaminase)

The same reaction in each source database:
- BiGG P52O: D-Glutamate + Pyridoxal 5'-phosphate = 2-Oxoglutarate + Pyridoxamine 5'-phosphate
- KEGG R01580 (pyridoxamine-5'-phosphate:2-oxoglutarate aminotransferase (D-glutamate-forming)): Pyridoxamine phosphate + 2-Oxoglutarate <=> Pyridoxal phosphate + D-Glutamate
- MetaCyc PYRDAMPTRANS-RXN: pyridoxamine 5'-phosphate + 2-oxoglutarate <=> pyridoxal 5'-phosphate + D-glutamate
- Rhea 15877: pyridoxamine 5'-phosphate + 2-oxoglutarate = pyridoxal 5'-phosphate + D-glutamate
- ModelSEED rxn01154 (Pyridoxamine-5'-phosphate:2-oxoglutarate aminotransferase (D-glutamate-forming); R01580; pyridoxamine 5'-phosphate transaminase; pyridoxamine 5'-phosphate-alpha-ketoglutarate transaminase; pyridoxamine phosphate aminotransferase; pyridoxamine-5'-phosphate:2-oxoglutarate aminotransferase (D-glutamate-forming); pyridoxamine-phosphate transaminase): 2-Oxoglutarate + Pyridoxamine phosphate = Pyridoxal phosphate + D-Glutamate
